Data on one enzyme class from the literature (BRENDA)

Celis, A.I.; Streit, B.R.; Moraski, G.C.; Kant, R.; Lash, T.D.; Lukat-Rodgers, G.S.; Rodgers, K.R.; DuBois, J.L. Unusual peroxide-dependent, heme-transforming reaction catalyzed by HemQ (2015), Biochemistry, 54, 4022-4032 .
Organisms: Staphylococcus aureus
Natural substrates and products: Fe-coproporphyrin III + H2O2 -> harderoheme III + CO2 + H2O; Fe-coproporphyrin III + H2O2 -> protoheme + CO2 + H2O (overall reaction); harderoheme III + H2O2 -> protoheme + CO2 + H2O; harderoheme IV + H2O2 -> protoheme + CO2 + H2O
Substrates and products: Fe-coproporphyrin III + 2 H2O2 -> protoheme + 2 CO2 + 4 H2O; Fe-coproporphyrin III + H2O2 -> harderoheme III + CO2 + 2 H2O; harderoheme III + H2O2 -> protoheme + CO2 + 2 H2O; harderoheme IV + peracetic acid -> ? + CO2 + 2 acetate; no activity with meta-chloroperbenzoic acid or tert-butyl-peroxide
Purification: S-200 Sephacryl gel filtration

Hofbauer, S.; Mlynek, G.; Milazzo, L.; Puehringer, D.; Maresch, D.; Schaffner, I.; Furtmueller, P.G.; Smulevich, G.; Djinovic-Carugo, K.; Obinger, C. Hydrogen peroxide-mediated conversion of coproheme to heme b by HemQ-lessons from the first crystal structure and kinetic studies (2016), FEBS J., 283, 4386-4401 .
Organisms: Listeria monocytogenes, Listeria monocytogenes ATCC BAA-679, Listeria monocytogenes serotype 1/2a, Listeria monocytogenes serotype 1/2a ATCC BAA-679
Natural substrates and products: Fe-coproporphyrin III + H2O2 -> harderoheme III + CO2 + H2O [Listeria monocytogenes, Listeria monocytogenes ATCC BAA-679]; Fe-coproporphyrin III + H2O2 -> protoheme + CO2 + H2O (overall reaction) [Listeria monocytogenes, Listeria monocytogenes ATCC BAA-679]; harderoheme III + H2O2 -> protoheme + CO2 + H2O [Listeria monocytogenes, Listeria monocytogenes ATCC BAA-679]
Substrates and products: Fe-coproporphyrin III + 2 H2O2 -> protoheme + 2 CO2 + 4 H2O [Listeria monocytogenes serotype 1/2a, Listeria monocytogenes serotype 1/2a ATCC BAA-679]
Cofactors: heme (ferric five-coordinated coproheme iron of HemQ is weakly bound by a neutral proximal histidine H174) [Listeria monocytogenes serotype 1/2a]
KM: 0.037 mM for H2O2 (at pH 7.0 and 25°C) [Listeria monocytogenes]; 0.0371 mM for H2O2 (pH 7.0, temperature not specified in the publication) [Listeria monocytogenes serotype 1/2a]
kcat: 0.0065 s-1 for H2O2 (at pH 7.0 and 25°C) [Listeria monocytogenes]; 0.0065 s-1 for H2O2 (pH 7.0, temperature not specified in the publication) [Listeria monocytogenes serotype 1/2a]
kcat/KM: 0.18 mM-1 s-1 for Fe-coproporphyrin III (pH 7.0, temperature not specified in the publication) [Listeria monocytogenes serotype 1/2a]; 0.18 mM-1 s-1 for H2O2 (at pH 7.0 and 25°C) [Listeria monocytogenes]
Subunits: homopentamer (x-ray crystallography) [Listeria monocytogenes]
Crystal structure: apoenzyme and enzyme in complex with Fe-coproporphyrin III, vapor diffusion method, using 0.1 M bicine pH 9.0, 10% (w/v) PEG6000 [Listeria monocytogenes]; HemQ crystallized as a pentamer in space group P1211, to 1.69 A resolution [Listeria monocytogenes serotype 1/2a]
Cloning: expressed in Escherichia coli Tuner (DE3) cells [Listeria monocytogenes]
Purification: StrepTrap column chromatography [Listeria monocytogenes]

Celis, A.I.; Gauss, G.H.; Streit, B.R.; Shisler, K.; Moraski, G.C.; Rodgers, K.R.; Lukat-Rodgers, G.S.; Peters, J.W.; DuBois, J.L. A structure-based mechanism for oxidative decarboxylation reactions mediated by amino acids and heme propionates in coproheme decarboxylase (HemQ) (2017), J. Am. Chem. Soc., 139, 1900-1911 .
Organisms: Geobacillus stearothermophilus, Geobacillus stearothermophilus 10
Natural substrates and products: Fe-coproporphyrin III + H2O2 -> harderoheme III + CO2 + H2O [Geobacillus stearothermophilus, Geobacillus stearothermophilus 10]; Fe-coproporphyrin III + H2O2 -> protoheme + CO2 + H2O (overall reaction) [Geobacillus stearothermophilus, Geobacillus stearothermophilus 10]; harderoheme III + H2O2 -> protoheme + CO2 + H2O [Geobacillus stearothermophilus, Geobacillus stearothermophilus 10]
Substrates and products: Mn(III) coproporphyrinate III + H2O2 -> ? (coproporphyrinate III = tetrakis-2,4,6,7-propionate-protoporphyrin) [Geobacillus stearothermophilus, Geobacillus stearothermophilus 10]
Cloning: expressed in Escherichia coli Tuner (DE3) cells [Geobacillus stearothermophilus]
Purification: anion exchange column chromatography and S-200 Sephacryl gel filtration [Geobacillus stearothermophilus]

Dailey, T.A.; Boynton, T.O.; Albetel, A.N.; Gerdes, S.; Johnson, M.K.; Dailey, H.A. Discovery and characterization of HemQ an essential heme biosynthetic pathway component (2010), J. Biol. Chem., 285, 25978-25986 .
Organisms: Bacillus subtilis, Cutibacterium acnes, Mycobacterium tuberculosis, Streptomyces coelicolor
Natural substrates and products: Fe-coproporphyrin III + H2O2 -> harderoheme III + CO2 + H2O [Bacillus subtilis, Mycobacterium tuberculosis, Streptomyces coelicolor, Cutibacterium acnes]; Fe-coproporphyrin III + H2O2 -> protoheme + CO2 + H2O (overall reaction) [Bacillus subtilis, Mycobacterium tuberculosis, Streptomyces coelicolor, Cutibacterium acnes]; harderoheme III + H2O2 -> protoheme + CO2 + H2O [Bacillus subtilis, Mycobacterium tuberculosis, Streptomyces coelicolor, Cutibacterium acnes]
Substrates and products: HemQ additionally possesses minimal peroxidase activity, and as a catalase it has a turnover of over 10000 per min [Bacillus subtilis, Mycobacterium tuberculosis, Streptomyces coelicolor]
Cofactors: heme [Bacillus subtilis, Mycobacterium tuberculosis, Streptomyces coelicolor, Cutibacterium acnes]; heme (heme is a high spin ferric iron and is ligated by a conserved histidine with the sixth coordination site available for binding a small molecule) [Bacillus subtilis, Mycobacterium tuberculosis, Streptomyces coelicolor]
Function: metabolism (the enzyme, along with the terminal two pathway enzymes protoporphyrinogen oxidase HemY and ferrochelatase is required to synthesize heme in vivo and in vitro) [Bacillus subtilis, Mycobacterium tuberculosis, Streptomyces coelicolor, Cutibacterium acnes]; physiological function (the presence of HemQ along with the terminal two pathway enzymes, protoporphyrinogen oxidase (HemY) and ferrochelatase, is required to synthesize heme in vivo and in vitro. To be fully functional in vitro, HemQ requires the presence of a bound heme) [Bacillus subtilis, Mycobacterium tuberculosis, Streptomyces coelicolor]
Variants: H156A (the mutant shows less than 10% of wild type activity) [Mycobacterium tuberculosis]; H156C (the mutant shows less than 10% of wild type activity) [Mycobacterium tuberculosis]
Subunits: x * 26000, SDS-PAGE [Mycobacterium tuberculosis]
Cloning: expressed in Escherichia coli [Bacillus subtilis, Mycobacterium tuberculosis, Streptomyces coelicolor, Cutibacterium acnes]; expression in Escherichia coli [Bacillus subtilis, Mycobacterium tuberculosis, Streptomyces coelicolor]
Purification: HisPur metal chelate column chromatography and Sephacryl S-300 gel filtration [Bacillus subtilis, Mycobacterium tuberculosis, Streptomyces coelicolor, Cutibacterium acnes]

Hofbauer, S.; Hagmueller, A.; Schaffner, I.; Mlynek, G.; Krutzler, M.; Stadlmayr, G.; Pirker, K.; Obinger, C.; Daims, H.; Djinovic-Carugo, K.; Furtmueller, P. Structure and heme-binding properties of HemQ (chlorite dismutase-like protein) from Listeria monocytogenes (2015), Arch. Biochem. Biophys., 574, 36-48 .
Organisms: Listeria monocytogenes serotype 1/2a, Listeria monocytogenes serotype 1/2a ATCC BAA-679
Substrates and products: heme binding is reversible with KD-values of 7.2 microM (by circular dichroism spectroscopy) and 16.8 microM (by isothermal titration calorimetry) at pH 7.0. Heme-binding is a cooperative process with Hill coefficients between 1.6 and 1.8 [Listeria monocytogenes serotype 1/2a, Listeria monocytogenes serotype 1/2a ATCC BAA-679]
Subunits: hexamer (6 * 30000, SDS-PAGE) [Listeria monocytogenes serotype 1/2a]
Molecular weight: 180000 Da (gel filtration) [Listeria monocytogenes serotype 1/2a]; 180000 Da (light scattering data) [Listeria monocytogenes serotype 1/2a]
Thermal stability: 35 °C (melting temperature, holo-enzyme) [Listeria monocytogenes serotype 1/2a]
Crystal structure: apo-enzyme, to 2.0 A resolution [Listeria monocytogenes serotype 1/2a]

Hobbs, C.; Dailey, H.; Shepherd, M. The HemQ coprohaem decarboxylase generates reactive oxygen species Implications for the evolution of classical haem biosynthesis (2016), Biochem. J., 473, 3997-4009 .
Organisms: Staphylococcus aureus
Natural substrates and products: Fe-coproporphyrin III + 2 H2O2 -> protoheme + 2 CO2 + 4 H2O
Function: physiological function (HemQ can stimulate the generation of protoporphyrin IX but not coproporphyrin III)
Crystal structure: modeling of structure. HemQ enzymes lack the conserved arginine that is common to chlorite dismutases. A fully conserved tryptophan/tyrosine pair is buried deep in the active site cleft and fully conserved arginine residues at opposite ends of the distal pocket. A fully conserved glutamate residue is adjacent to the conserved tryptophan
Cloning: expression in Escherichia coli

Milazzo, L.; Hofbauer, S.; Howes, B.D.; Gabler, T.; Furtmueller, P.G.; Obinger, C.; Smulevich, G. Insights into the active site of coproheme decarboxylase from Listeria monocytogenes (2018), Biochemistry, 57, 2044-2057 .
Organisms: Listeria monocytogenes serotype 1/2a, Listeria monocytogenes serotype 1/2a ATCC BAA-679
Substrates and products: Fe-coproporphyrin III + 2 H2O2 -> heme b + 2 CO2 + 4 H2O [Listeria monocytogenes serotype 1/2a, Listeria monocytogenes serotype 1/2a ATCC BAA-679]
Metals and ions: Iron (the ferric form of the wild-type protein is a pentacoordinate quantum mechanically mixed-spin state) [Listeria monocytogenes serotype 1/2a]
kcat/KM: 0.15 mM-1 s-1 for Fe-coproporphyrin III (mutant M149A, pH 7, 25°C) [Listeria monocytogenes serotype 1/2a]; 0.18 mM-1 s-1 for Fe-coproporphyrin III (wild-type, pH 7, 25°C) [Listeria monocytogenes serotype 1/2a]
Variants: M149A (mutation alters the heme coordination, which becomes a 6-coordinate low spin species with the amide nitrogen atom of the Q187 residue bound to the heme iron. In the mutant, two CO conformers are present corresponding to open (A0) and closed (A1) conformations. Residue M149 is involved in the formation of a covalent bond with a vinyl substituent of heme b at excess of hydrogen peroxide) [Listeria monocytogenes serotype 1/2a]; M149A/Q187A (binding of coproheme is significantly decreased. In the absence of the Q187, only the A0 conformer is found) [Listeria monocytogenes serotype 1/2a]; Q187A (in the absence of the Q187, only the A0 conformer is found compared to two CO conformers are present corresponding to open (A0) and closed (A1) conformations in mutant M149A) [Listeria monocytogenes serotype 1/2a]

Milazzo, L.; Gabler, T.; Pfanzagl, V.; Michlits, H.; Furtmueller, P.G.; Obinger, C.; Hofbauer, S.; Smulevich, G. The hydrogen bonding network of coproheme in coproheme decarboxylase from Listeria monocytogenes Effect on structure and catalysis (2019), J. Inorg. Biochem., 195, 61-70 .
Organisms: Listeria monocytogenes serotype 1/2a, Listeria monocytogenes serotype 1/2a ATCC BAA-679
Substrates and products: Fe-coproporphyrin III + 2 H2O2 -> heme b + 2 CO2 + 4 H2O [Listeria monocytogenes serotype 1/2a, Listeria monocytogenes serotype 1/2a ATCC BAA-679]
Variants: K151A (disruption of the H-bond interactions with p2 and p4, impairs the structural rearrangement upon binding of coproheme. Decarboxylation activity is highly impaired) [Listeria monocytogenes serotype 1/2a]; Q187A (catalytic activity similar to wild-type) [Listeria monocytogenes serotype 1/2a]; R133A (catalytic activity similar to wild-type) [Listeria monocytogenes serotype 1/2a]; R179A (catalytic activity similar to wild-type) [Listeria monocytogenes serotype 1/2a]; Y113A (catalytic activity similar to wild-type) [Listeria monocytogenes serotype 1/2a]; Y113A/K151A (disruption of the H-bond interactions with p2 and p4, impairs the structural rearrangement upon binding of coproheme) [Listeria monocytogenes serotype 1/2a]; Y147A (mutant is completely inactive) [Listeria monocytogenes serotype 1/2a]; Y147A/R220A/S225A (mutations affect the extended H-bond network spanning from p2 to p4) [Listeria monocytogenes serotype 1/2a]

Lobo, S.; Scott, A.; Videira, M.; Winpenny, D.; Gardner, M.; Palmer, M.; Schroeder, S.; Lawrence, A.; Parkinson, T.; Warren, M.; Saraiva, L. Staphylococcus aureus haem biosynthesis Characterisation of the enzymes involved in final steps of the pathway (2015), Mol. Microbiol., 97, 472-487 .
Organisms: Staphylococcus aureus
Substrates and products: Fe-coproporphyrin III + 2 H2O2 -> protoheme + 2 CO2 + 4 H2O; in the absence of H2O2, HemQ converts only around 1% of Fe-coproporphyrin III into protoheme IX
Cofactors: heme (the presence of a heme cofactor bound to the enzyme does not seem to modify the biochemical and enzymatic properties of HemQ)
Function: physiological function (enzymes HemY, HemH and HemQ act as a coproporphyrinogen III oxidase, coproporphyrin III ferrochelatase and Fe-coproporphyrin III oxidase/dehydrogenase)
Cloning: expression in Escherichia coli

Enzyme: EC 1.3.98.5: hydrogen peroxide-dependent heme synthase.
Synonyms: ChdC, coproheme decarboxylase, coproheme III oxidative decarboxylase, HemQ, Imo2113, lmo2113
BRENDA pathways: heme metabolism
MetaCyc pathways: heme b biosynthesis IV (Gram-positive bacteria)
Celis 2015, Protein: A0A0S3DY11
Celis 2015, Names used: HemQ
Hofbauer 2016, Protein: chdC (Q8Y5F1) [Listeria monocytogenes, Listeria monocytogenes ATCC BAA-679, Listeria monocytogenes serotype 1/2a, Listeria monocytogenes serotype 1/2a ATCC BAA-679]
Hofbauer 2016, Names used: HemQ [Listeria monocytogenes]; lmo2113 [Listeria monocytogenes serotype 1/2a]
Celis 2017, Protein: chdC (A0A0K2H9D8) [Geobacillus stearothermophilus, Geobacillus stearothermophilus 10]
Celis 2017, Names used: coproheme decarboxylase [Geobacillus stearothermophilus]; HemQ [Geobacillus stearothermophilus]
Dailey 2010, Names used: HemQ [Bacillus subtilis, Mycobacterium tuberculosis, Streptomyces coelicolor, Cutibacterium acnes]
Hofbauer 2015, Protein: chdC (Q8Y5F1) [Listeria monocytogenes serotype 1/2a, Listeria monocytogenes serotype 1/2a ATCC BAA-679]
Hofbauer 2015, Names used: HemQ [Listeria monocytogenes serotype 1/2a]; Imo2113 [Listeria monocytogenes serotype 1/2a]
Hobbs 2016, Protein: A0A0S3DY11
Milazzo 2018, Protein: chdC (Q8Y5F1) [Listeria monocytogenes serotype 1/2a, Listeria monocytogenes serotype 1/2a ATCC BAA-679]
Milazzo 2018, Names used: ChdC [Listeria monocytogenes serotype 1/2a]; coproheme decarboxylase [Listeria monocytogenes serotype 1/2a]; HemQ [Listeria monocytogenes serotype 1/2a]
Milazzo 2019, Protein: chdC (Q8Y5F1) [Listeria monocytogenes serotype 1/2a, Listeria monocytogenes serotype 1/2a ATCC BAA-679]
Milazzo 2019, Names used: ChdC [Listeria monocytogenes serotype 1/2a]
Lobo 2015, Protein: A0A0S3DY11
Lobo 2015, Names used: HemQ